RSPO3 (Homo sapiens): relations recorded in Comparative Toxicogenomics Database
Gene-to-gene relations here were derived automatically, often by joining two papers through a shared chemical. They need not mean that one gene acts on the other.

RSPO3 has its expression controlled by NOG [PMID 27188386].
RSPO3 has its state changed by CXCL8 [PMID 25435355, 28238931]; HSPA1A [PMID 25435355, 31730894].
RSPO3 is affected by 4,4'-sulfonyldiphenol [PMID 27685785]; acrylamide [PMID 32763439]; aflatoxin B1 [PMID 27153756]; benzo[a]pyrene [PMID 25435355, 27901495]; bisphenol A [PMID 27685785, 32156529, 32622090, 34947998]; carbamazepine [PMID 25979313]; cisplatin [PMID 27392435]; dioxygen [PMID 24236059, 26476374]; dorsomorphin [PMID 27188386]; fulvestrant [PMID 31601247]; methylmercury chloride [PMID 28001369, 34089799]; nickel atom [PMID 25583101]; p-chloromercuribenzoic acid [PMID 26272509, 27188386]; panobinostat [PMID 26272509, 27188386]; pesticide [PMID 28396702]; rifampicin [PMID 24552687]; rotenone [PMID 29955902]; silicon dioxide [PMID 23806026, 25895662]; succimer [PMID 26378955]; sulforaphane [PMID 31838189]; trichostatin A [PMID 24935251]; triclosan [PMID 30510588]; valproic acid [PMID 23179753, 24896083, 25979313, 28001369].